Compound: alpha-D-Ribose 1,2-cyclic phosphate 5-phosphate
KEGG compound C20440
Also called: 5-Phospho-alpha-D-ribose 1,2-cyclic phosphate

Properties:
  Formula: C5H10O10P2
  Exact mass: 291.9749
  Mol weight: 292.07

Reactions:
  alpha-D-Ribose 1-methylphosphonate 5-phosphate + S-Adenosyl-L-methionine + Reduced acceptor <=> alpha-D-Ribose 1,2-cyclic phosphate 5-phosphate + Methane + L-Methionine + 5'-Deoxyadenosine + Acceptor (R10204, EC 4.7.1.1)
  alpha-D-Ribose 1,2-cyclic phosphate 5-phosphate + H2O <=> D-Ribose 1,5-bisphosphate (R10205, EC 3.1.4.55)
  alpha-D-Ribose 1,2-cyclic phosphate 5-phosphate + H2O <=> D-Ribose 2,5-bisphosphate (R10972, EC 3.1.4.57)

Pathways:
  Phosphonate and phosphinate metabolism (map00440)
  Metabolic pathways (map01100)

Cross-references:
  PubChem: 163312177
  PDB-CCD: I9X[PDBj]
